A human gene variant entry

Variations:
- Single nucleotide variant; ClinVar: 225949; dbSNP: rs12979860

Name of this variant: IL28B rs12979860
KEGG variant 282617v1, Homo sapiens
Type: 
Gene: IFNL3  interferon lambda-3 isoform 2 precursor

References:
- Ge D et al. Genetic variation in IL28B predicts hepatitis C treatment-induced viral clearance. Nature 461:399-401 (2009) PMID:19684573
